Organism: Homo sapiens

Receptors in cell-cell communication lists:
GLRA1+GLRB: listed by OmniPath ligrecextra; PMID 9131721
GLRA2 (Glycine receptor subunit alpha-2): listed by OmniPath ligrecextra

Ligand: SHMT2+SLC6A5